# Limk2 (LIM domain kinase 2)

Organism: Rattus norvegicus
Source: PhosphoSitePlus regulatory sites

Modified sites with a known effect (1):
- T505 phosphorylation: SDRKKRYtVVGNPYW | domain PK_Tyr_Ser-Thr | function: activity, induced | note: T505 phosphorylation is also essential for the induction of actin cytoskeletal changes. | PMID 11018042

Protein type: EC 2.7.11.1; KINASE; Kinase, protein; Protein kinase, Ser/Thr (non-receptor); Protein kinase, TKL
UniProt: P53670
